# S15 regulon

Organism: Shewanella sp MR-7
Source: RegPrecise 3
Regulator type: RNA regulatory element
Size: 1 genes in 1 operons
Method: comparative genomics reconstruction; positions are relative to the first gene's start codon

Regulated operons:
- rpsO. Element: CCTCTGGCTGAGTTA... at -56 (score 95.8). Genes: rpsO (Shewmr7_1094): SSU ribosomal protein S15p (S13e).

Biological process: Ribosome biogenesis
Regulator family: RF00114
Regulog: S15 - Shewanellaceae
